Organism: Candida dubliniensis (strain CD36 / ATCC MYA-646 / CBS 7987 / NCPF 3949 / NRRL Y-17841) (Yeast)

Sub-pathway: AMP from IMP
Step 1 of 2: Adenylosuccinate synthetase, gene CD36_09080, UniProt B9W8Y2, EC 6.3.4.4
  IMP + L-aspartate + GTP = N(6)-(1,2-dicarboxyethyl)-AMP + GDP + phosphate + 2 H(+) [RHEA:15753]
  Cofactors: Mg(2+)
  Location: Cytoplasm
  Function: Plays an important role in the de novo pathway and in the salvage pathway of purine nucleotide biosynthesis. Catalyzes the first committed step in the biosynthesis of AMP from IMP (By similarity).
  Evidence for the pathway: by sequence model

Pathway: AMP biosynthesis via de novo pathway (purine metabolism) in Candida dubliniensis (strain CD36 / ATCC MYA-646 / CBS 7987 / NCPF 3949 / NRRL Y-17841) (Yeast).
